Ortholog: DeoR family transcriptional regulator, copper-sensing transcriptional repressor
KEGG ortholog K21601
Symbol: ycnK

[Functional classification]
KEGG Orthology (KO) > Brite Hierarchies > Protein families: genetic information processing > Transcription factors
Transcription factors > Prokaryotic type > Helix-turn-helix > DeoR family

[Genes in model organisms]
Bacillus subtilis subsp. subtilis 168: ycnK

[Cross-references]
COG: COG1349

[References]
Chillappagari S et al. Copper acquisition is mediated by YcnJ and regulated by YcnK and CsoR in Bacillus subtilis. J Bacteriol 191:2362-70 (2009) PMID:19168619
